# Transferred to 3.5.4.42
EC 3.5.99.4
Class: Hydrolases > Acting on carbon-nitrogen bonds, other than peptide bonds > In other compounds

Comment:
  Transferred entry: N-isopropylammelide isopropylaminohydrolase. Now EC 3.5.4.42, N-isopropylammelide isopropylaminohydrolase

History:
  EC 3.5.99.4 created 2000, deleted 2016
